Pentose phosphate pathway in Albidiferax ferrireducens (strain ATCC BAA-621 / DSM 15236 / T118) (Rhodoferax ferrireducens)

Class: Carbohydrate degradation

Sub-pathway: D-ribose 5-phosphate from D-ribulose 5-phosphate (non-oxidative stage)
Step 1 of 1: Ribose-5-phosphate isomerase A, gene rpiA (Rfer_2206), UniProt Q21WC3, EC 5.3.1.6
  aldehydo-D-ribose 5-phosphate = D-ribulose 5-phosphate [RHEA:14657]
  Evidence for the pathway: by sequence model

Sub-pathway: D-glyceraldehyde 3-phosphate and beta-D-fructose 6-phosphate from D-ribose 5-phosphate and D-xylulose 5-phosphate (non-oxidative stage)
Step 2 of 3: Transaldolase, gene tal (Rfer_1126), UniProt Q21ZD6, EC 2.2.1.2
  D-sedoheptulose 7-phosphate + D-glyceraldehyde 3-phosphate = D-erythrose 4-phosphate + beta-D-fructose 6-phosphate [RHEA:17053]
  Location: Cytoplasm
  Evidence for the pathway: by sequence model
